Organism: Sphingomonadales
Source: RegPrecise 3
Regulator type: Transcription factor
Regulation mode: repressor
Genomes: Erythrobacter sp. NAP1 (4 genes); Novosphingobium aromaticivorans DSM 12444 (9 genes); Sphingopyxis alaskensis RB2256 (9 genes)
Most common sites: CCTTGTGAACGCTAACAAAA, GTTTGAGAACGTTCACAGAA, CTGCGTGAACGTTCTCATAT, ATAGGTGAACGTTCACAACA, AAATGAGAACGTTCACAAGA, CGAAGTGAACGTTATCATTT

Regulated gene orthologs, most conserved first:
- omp(Bgl) (TonB-dependent outer membrane transporter for beta-glucosides): 3 of 3 genomes (NAP1_09747, Saro_1603, Sala_0914)
- bglA (Glucan endo-1,3-beta-D-glucosidase): 3 of 3 genomes (NAP1_09742, Saro_1608, Sala_0919)
- bglR (Transcriptional regulator of beta-glucoside utilization, LacI family): 3 of 3 genomes (NAP1_09737, Saro_1609, Sala_0920)
- bglT (Putative beta-glucoside permease, MFS superfamily): 3 of 3 genomes (NAP1_09732, Saro_1610, Sala_0921)
- bglX (Beta-glucosidase (EC 3.2.1.21)): 2 of 3 genomes (Saro_1611, Sala_1511)
- thl1 (tryptophan halogenase, putative): 2 of 3 genomes (Saro_1604, Sala_0915)
- sapC (Peptide transport system permease protein sapC (TC 3.A.1.5.5)): 2 of 3 genomes (Saro_1605, Sala_0916)
- Sala_0917 (Pass1-related protein): 2 of 3 genomes (Saro_1606, Sala_0917)
- thl2 (tryptophan halogenase, putative): 2 of 3 genomes (Saro_1607, Sala_0918)

Regulog: BglR - Sphingomonadales
Biological process: Beta-glucosides utilization
Effector: Beta-glucoside; Glucose
Regulator family: LacI
